EC 5.5.1.6: chalcone isomerase (BRENDA) (part 1 of 4)
Reaction: a chalcone = a flavanone
Class: Isomerases > Intramolecular lyases > Intramolecular lyases (only sub-subclass identified to date)
Synonyms: Isomerase, chalcone, Chalcone-flavanone isomerase, CHI, Chalcone isomerase, TRANSPARENT TESTA 5 protein, CHI1A, CHI1B2, CHI2, Chi1, Chi3, Chi-1, MpCHI, SlCHI1, type IV CHI protein, chalcone isomerase-like protein, EFP, CHI3A1, CHI3A2, CHI3B1, CHI3C1, CHI3C2, CHI4A, CHI4B, CHIL1, CHIL2, CHI4, CHI1B1, CHI2B1, CHI2B2, CHI3A, CHI3B, taxifolin-isomerizing enzyme, CHIL, TT5
KEGG pathways: Biosynthesis of secondary metabolites; Flavonoid biosynthesis
MetaCyc pathways: echinatin biosynthesis; flavonoid biosynthesis; flavonoid biosynthesis (in equisetum); flavonoid di-C-glucosylation; isoflavonoid biosynthesis I; naringenin biosynthesis (engineered); pinobanksin biosynthesis

Protein:
- Echinocactus horizonthalonius, Myrtillocactus geometrizans, no activity in Stenocereus thurberi, Opuntia sp., Petunia x hybrida, Phaseolus vulgaris, Soja hispida, Lilium candidum, Petroselinum crispum, Daucus carota, Glycine max, Hippeastrum sp., Glycyrrhiza echinata, Citrus sinensis, Arabidopsis thaliana, Medicago sativa, Zea mays, Xanthisma gracile, Cupriavidus metallidurans, Neurospora crassa, Pasteurella multocida, Pseudomonas fluorescens, Pseudomonas fluorescens PfO-1, Saccharomyces cerevisiae, Schizosaccharomyces pombe, Vibrio cholerae serotype O1, Allium cepa, Scutellaria baicalensis, Pueraria montana var. lobata, Elaeagnus umbellata, Perilla frutescens, Pongamia pinnata, Solanum lycopersicum, Mirabilis himalaica, Marchantia paleacea, Physcomitrella appendiculatum, Selaginella moellendorffii [Liu 1995, Moustafa 1967, Wiermann 1972, Hahlbrock 1975, Hinderer 1983, Boland 1975, Hrazdina 1978, Dixon 1982, Gerrish 1985, Mehdy 1987, Van Tunen 1987, Ayabe 1988, Bednar 1988, Fouche 1994, Cain 1997, Ni 1996, Bednar 1991, Robbins 1984, Bednar 1990, Bednar 1989, McKhann 1994, Grotewold 1984, Van Tunen 1988, Wellmann 1976, Jez 2000]
- further papers [Kimura 2001, Gensheimer 2004, Kim 2004, Chemler 2007, Katsuyama 2007, Ruiz-Pernia 2007, Kim 2007, Yamazaki 2008, Wang 2013, Kang 2014, Lan 2016, Keykha 2016, Jiang 2015, Cheng 2018]
- Chinese kale, cultivars Jianyexia and Zhonghua; Brassica oleracea var. alboglabra [Chen 2008]
- KT2440; Pseudomonas putida, Pseudomonas putida KT 2240 [Gensheimer 2004]
- MR-1; Shewanella oneidensis, Shewanella oneidensis MR-1 / ATCC 700550 [Gensheimer 2004]
- RD; Haemophilus influenzae, Haemophilus influenzae RD [Gensheimer 2004]
- RIMD 2210633; Vibrio parahaemolyticus [Gensheimer 2004]
- cultivar Nugget; Humulus lupulus [Ban 2018]
- cultivars Ziyun 1 and Heijingang; Solanum lycopersicum [Chen 2015]
- cv. "Apeldoorn"; Tulipa hybrid cultivar [Wiermann 1972]
- gene CHI; Lupinus luteus, Lupinus luteus Polo [Morkunas 2011]
- gene GbCHI; Ginkgo biloba [Cheng 2011]
- gene TFGCHI-1; Trigonella foenum-graecum [Qin 2011]
- isoenzyme I and II; Cephalocereus senilis [Liu 1995]
- line V30; Petunia x hybrida [Mol 1985]
- mutants, mutation in the Po-gen has no quantitative effect on enzyme activity; Petunia x hybrida [Van Weely 1983]
- pv. syringae B728a; Pseudomonas syringae [Gensheimer 2004]
- A0A024CBP4 (Mengdie); Viola x wittrockiana [Li 2014]
- A0A068JE73, A0A068JF10, CHI3 (A7ISP6), CHI1 (O81980), CHI1B2 (Q53B70), CHI1B1 (Q53B75), CHI1A (Q93XE6) (cultivar Harosoy63; A0A068JE73: cultivar Harosoy63; A0A068JF10: cultivar Harosoy63; CHI3 (A7ISP6): cultivar Harosoy63; CHI1 (O81980): cultivar Harosoy63; CHI1B2 (Q53B70): cultivar Harosoy63; CHI1B1 (Q53B75): cultivar Harosoy63; CHI1A (Q93XE6): cultivar Harosoy63); Glycine max [Dastmalchi 2015]
- A0A068JE73, CHI1A (Q93XE6); Glycine max [Wang 2015]
- B2KK57; Glycyrrhiza uralensis [Zhang 2009]
- CHI (A2IBF8) (expression is developmentally co-regulated); Gossypium hirsutum, Gossypium hirsutum T586 [Xiao 2007]
- CHI (A7KTI4) (variant Gower Ramsay); Oncidium hybrid cultivar [Chiou 2008]
- CHI (C3VPI9); Citrus unshiu, Citrus unshiu Guoqing No. 4 satsuma [Wang 2010]
- CHI (G3CRC0); Scutellaria baicalensis [Park 2011]
- CHI (Q33DL3); Nicotiana tabacum [Nishihara 2005]
- CHI (Q3HNP7) (fragment; variant mongholicus); Astragalus mongholicus [Pan 2008]
- CHI (Q43056); Pueraria montana var. lobata [Terai 1996]
- CHI (Q84T92) (cultivar Dongjin); Oryza sativa Japonica Group [Park 2021]
- CHI (Q8LKP9); Saussurea medusa [Li 2006a, Li 2006b]
- CHI1 (G4U3G8); Deschampsia antarctica [Park 2018]
- CHI1 (P28012); Medicago sativa [Jez 2002, Hur 2004, Ruiz-Pernia 2006, Park 2009]
- CHI1B2 (Q53B70), CHI2-A (Q53B74), CHI1A (Q93XE6); Glycine max [Ralston 2005]
- D6MPE5 (synonym Morella rubra, Chinese bayberry); Morella rubra [Niu 2010]
- E7BLV6 (tree peony, cultivar Guan ShiMo Yu); Paeonia suffruticosa [Zhou 2014]
- EFP (X5IGL5); Ipomoea nil [Morita 2014]
- RpCHI (A9ZMJ9); Rhododendron x pulchrum [Nakatsuka 2008]
- tai (V9P0A9); Eubacterium ramulus, Eubacterium ramulus DSM 16296 [Herles 2004, Gall 2014, Thomsen 2015, Braune 2016]

Reaction and mechanism:
- A chalcone = a flavanone (rate limiting step is an intramolecular Michael addition of a 2-oxyanion to the alpha,beta-double bond. Computational study shows that the active site conformation with larger catalytic power presents a positively charged lysine resiude much closer to the substrate than the second active site. Charge is transferred from the 2-oxyanion to the beta-carbon atom); Medicago sativa [Ruiz-Pernia 2006]

Natural substrates and products:
- CHI is involved in the anthocyanin biosynthetic pathway; Oncidium hybrid cultivar [Chiou 2008]
- UV-light induced increase in activity; Xanthisma gracile [Wellmann 1976]
- elicitor, heat-released from cell walls of the phytopathogenic fungus Colletotrichum lindemuthianum, induces synthesis of both active and inactive chalcone isomerase; Phaseolus vulgaris [Robbins 1984]
- enzyme is induced by trans-cinnamic acid; Phaseolus vulgaris [Gerrish 1985]
- enzyme of anthocyanin biosynthesis; Hippeastrum sp. [Hrazdina 1978]
- enzyme of the phenylpropanoid pathway; Medicago sativa [Ni 1996]
- involved in biosynthesis of 5-hydroxyflavonoids, 5-deoxyflavonoids and retrochalcone; Glycyrrhiza echinata [Ayabe 1988]
- key enzyme in flavonoid biosynthesis; Medicago sativa [McKhann 1994]
- key role of the enzyme in total flavonoid and apigenin synthesis; Saussurea medusa [Li 2006a]
- light-induced increase in activity, enzyme of phenylpropanoid metabolism; Petroselinum crispum [Hahlbrock 1975]
- presence of a premature stop codon in the gold CHI gene results in an inactive chalcone isomerase. Inactivation of chalcone isomerase results in a block in the flavonoid biosynthesis pathway and the accumulation of chalcone derivatives, including a yellow pigment which might be responsible for the unusual gold color in onion; Allium cepa [Kim 2004]
- the enzyme catalyzes a step common to the synthesis of flavonoid pigments and isoflavonoid phytoalexins; Phaseolus vulgaris [Mehdy 1987]
- the enzyme is an essential compound in the biosynthesis of anthocyanin pigments, inducers of Rhizobium nodulation genes, and antimicrobial phytoalexins; Medicago sativa [Jez 2000]
- the enzyme plays a major part in the cyclization reaction from chalcone to flavanone; Nicotiana tabacum [Nishihara 2005]
- the enzyme plays an important role in flavonoid metabolism; Lilium candidum, Tulipa hybrid cultivar, Glycine max, Arabidopsis thaliana, Phaseolus vulgaris, Petunia x hybrida [Wiermann 1972, Boland 1975, Cain 1997, Robbins 1984, Van Tunen 1988]
- (2S)-naringenin <=> naringenin chalcone; Eubacterium ramulus [Thomsen 2015]
- 6'-deoxychalcone -> ? (two isoenzymes act on both 6'-hydroxychalcone and 6'-deoxychalcone and are presumably involved in the legume-specific 6'-deoxyflavonoid pathway, while the other acts only on 6'-hydroxychalcone); Glycyrrhiza echinata [Kimura 2001]
- 6'-hydroxychalcone -> ? (two isoenzymes act on both 6'-hydroxychalcone and 6'-deoxychalcone and are presumably involved in the legume-specific 6'-deoxyflavonoid pathway, while the other acts only on 6'-hydroxychalcone); Glycyrrhiza echinata [Kimura 2001]
- a chalcone -> a flavanone; Ipomoea nil, Glycine max, Deschampsia antarctica [Morita 2014, Dastmalchi 2015, Park 2018]
- naringenin chalcone -> naringenin; Paeonia suffruticosa [Zhou 2014]
- naringenin chalcone -> naringenin (i.e. 6'-hydroxychalcone); Ginkgo biloba [Cheng 2011]
- naringenin chalcone <=> (2S)-naringenin; Eubacterium ramulus [Thomsen 2015]
- naringenin chalcone <=> naringenin; Arabidopsis thaliana [Jiang 2015]

Substrates and products:
- isoforms CHI1, CHI6, and CHI7 have no activity; Oryza sativa Japonica Group [Park 2021]
- no activity with (-)-taxifolin, (-)-dihydrokaempferol, naringenin, or eriodictyol; Eubacterium ramulus, Eubacterium ramulus DSM 16296 [Braune 2016]
- (+)-dihydrokaempferol -> maesopsin (60% activity compared to (+)-taxifolin); Eubacterium ramulus, Eubacterium ramulus DSM 16296 [Braune 2016]
- (+)-taxifolin -> alphitonin; Eubacterium ramulus, Eubacterium ramulus DSM 16296 [Braune 2016]
- (2E)-3-(2-fluorophenyl)-1-(2,4,6-trihydroxyphenyl)prop-2-en-1-one -> (2R)-2-(2-fluorophenyl)-5,7-dihydroxy-2,3-dihydro-4H-chromen-4-one (based on substrate (2E)-3-(2-fluorophenyl)acrylic acid in combinatorial expression system of 4-coumaroyl:Co A ligase, chalcone synthase, chalcone isomerase, and flavanone 3beta-hydrolase); Scutellaria baicalensis [Chemler 2007]
- (2E)-3-(2-hydroxyphenyl)-1-(2,4,6-trihydroxyphenyl)prop-2-en-1-one -> (2R)-5,7-dihydroxy-2-(2-hydroxyphenyl)-2,3-dihydro-4H-chromen-4-one (based on substrate (2E)-3-(2-hydroxyphenyl)acrylic acid in combinatorial expression system of 4-coumaroyl:Co A ligase, chalcone synthase, chalcone isomerase, and flavanone 3beta-hydrolase); Scutellaria baicalensis [Chemler 2007]
- (2E)-3-(3-hydroxyphenyl)-1-(2,4,6-trihydroxyphenyl)prop-2-en-1-one -> (2R)-5,7-dihydroxy-2-(3-hydroxyphenyl)-2,3-dihydro-4H-chromen-4-one (based on substrate (2E)-3-(3-hydroxyphenyl)acrylic acid in combinatorial expression system of 4-coumaroyl:Co A ligase, chalcone synthase, chalcone isomerase, and flavanone 3beta-hydrolase); Scutellaria baicalensis [Chemler 2007]
- (2E)-3-(4-aminophenyl)-1-(2,4,6-trihydroxyphenyl)prop-2-en-1-one -> (2R)-2-(4-aminophenyl)-5,7-dihydroxy-2,3-dihydro-4H-chromen-4-one (based on substrate (2E)-3-(4-aminophenyl)acrylic acid in combinatorial expression system of 4-coumaroyl:Co A ligase, chalcone synthase, chalcone isomerase, and flavanone 3beta-hydrolase); Scutellaria baicalensis [Chemler 2007]
- (2E)-3-(4-fluorophenyl)-1-(2,4,6-trihydroxyphenyl)prop-2-en-1-one -> (2R)-2-(4-fluorophenyl)-5,7-dihydroxy-2,3-dihydro-4H-chromen-4-one (based on substrate (2E)-3-(4-fluorophenyl)acrylic acid in combinatorial expression system of 4-coumaroyl:Co A ligase, chalcone synthase, chalcone isomerase, and flavanone 3beta-hydrolase); Scutellaria baicalensis [Chemler 2007]
- (2E)-3-(4-hydroxyphenyl)-1-(2,4,6-trihydroxyphenyl)prop-2-en-1-one -> (2S)-5,7-dihydroxy-2-(4-hydroxyphenyl)-2,3-dihydro-4H-chromen-4-one (based on substrate (2E)-3-(4-hydroxyphenyl)acrylic acid in combinatorial expression system of 4-coumaroyl:Co A ligase, chalcone synthase, chalcone isomerase, and flavanone 3beta-hydrolase); Scutellaria baicalensis [Chemler 2007]
- 2',4',6'-Trihydroxychalcone -> ?; Cephalocereus senilis [Liu 1995]
- 2',4'-Dihydroxy-4-methoxychalcone -> ?; Phaseolus vulgaris [Dixon 1982]
- 2',4'-Dihydroxy-4-methoxychalcone -> ? (no activity); Cephalocereus senilis [Liu 1995]
- 2',4'-dihydroxy-4-methylchalcone -> 7-hydroxy-2-(4-methyl-phenyl)-chroman-4-one; Glycine max [Ralston 2005]
- 2',4'-dihydroxychalcone -> 7-hydroxy-2-phenyl-chroman-4-one; Medicago sativa, Glycine max [Jez 2002, Ralston 2005]
- 2',4'-Dihydroxychalcone -> ?; Soja hispida [Moustafa 1967]
- 2',4-dihydroxychalcone -> ?; Medicago sativa [Jez 2002]
- 2'-Hydroxy-4-methoxychalcone -> ?; Glycine max [Bednar 1991]
- 2'-Hydroxy-4-methoxychalcone -> ? (no activity); Cephalocereus senilis [Liu 1995]
- 2'-hydroxychalcone -> 2-phenyl-chroman-4-one; Glycine max [Ralston 2005]
- 4,2',4',6'-tetrahydrochalcone -> ?; Medicago sativa [Jez 2002]
- 4,2',4',6'-Tetrahydroxychalcone -> 5,7,4'-Trihydroxyflavanone; Phaseolus vulgaris, Cephalocereus senilis, Petunia x hybrida, Soja hispida, Lilium candidum, Tulipa hybrid cultivar, Glycyrrhiza echinata, Glycine max, Glycyrrhiza uralensis, Morella rubra [Liu 1995, Moustafa 1967, Wiermann 1972, Dixon 1982, Mol 1985, Ayabe 1988, Bednar 1991, Zhang 2009, Niu 2010]
- 4,2',4',6'-Tetrahydroxychalcone -> 5,7,4'-Trihydroxyflavanone (i.e. naringenin chalcone); Citrus sinensis [Fouche 1994]
- 4,2',4',6'-Tetrahydroxychalcone -> 5,7,4'-Trihydroxyflavanone (product: i.e. naringenin); Glycine max [Boland 1975]
- 4,2',4',6'-tetrahydroxychalcone -> 5,7-dihydroxy-2-(4-hydroxy-phenyl)-chroman-4-one; Glycine max [Ralston 2005]
- 4,2',4'-trihydrochalcone -> ?; Medicago sativa [Jez 2002]
- 4,2',4'-trihydroxychalcone -> (2S)-4',7-dihydroxyflavanone; Soja hispida, Glycine max, Glycyrrhiza uralensis [Moustafa 1967, Bednar 1991, Zhang 2009]
- 4,2',4'-trihydroxychalcone -> (2S)-4',7-dihydroxyflavanone (i.e. isoliquiritigenin; product: the product is liquiritigenin); Phaseolus vulgaris [Dixon 1982]
- 4,2',4'-trihydroxychalcone -> (2S)-4',7-dihydroxyflavanone (no activity); Cephalocereus senilis, Lilium candidum, Tulipa hybrid cultivar [Liu 1995, Wiermann 1972]
- 4,2',4'-trihydroxychalcone -> (2S)-4',7-dihydroxyflavanone (product: highly stereoselective product formation); Glycine max [Bednar 1988]
- 4,2',4'-trihydroxychalcone -> (2S)-4',7-dihydroxyflavanone (product: the product is liquiritigenin); Glycyrrhiza echinata [Ayabe 1988]
- 4,2',4'-trihydroxychalcone -> (2S)-4',7-dihydroxyflavanone (r, at pH 7.6; product: the product is liquiritigenin); Glycine max [Boland 1975]
- 4,2',4'-trihydroxychalcone -> 7-hydroxy-2-(4-hydroxy-phenyl)-chroman-4-one; Glycine max [Ralston 2005]
- 4,2',5'-trihydroxychalcone -> 6-hydroxy-2-(4-hydroxy-phenyl)-chroman-4-one; Glycine max [Ralston 2005]
- 4,2'-dihydrochalcone -> ?; Medicago sativa [Jez 2002]
- 4,2'-dihydroxychalcone -> 2-(4-hydroxy-phenyl)-chroman-4-one; Glycine max [Ralston 2005]
- 6'-deoxychalcone -> (2S)-liquiritigenin; Medicago sativa, Marchantia paleacea, Selaginella moellendorffii, Physcomitrella appendiculatum [Cheng 2018]
- 6'-deoxychalcone -> ?; Medicago sativa [Jez 2000, Ruiz-Pernia 2007]
- 6'-hydroxychalcone -> (2S)-naringenin; Medicago sativa, Marchantia paleacea, Selaginella moellendorffii, Physcomitrella appendiculatum [Cheng 2018]
- 6'-hydroxychalcone -> ?; Astragalus mongholicus [Pan 2008]
- 6'-hydroxychalcone -> ? (two isoenzymes act on both 6'-hydroxychalcone and 6'-deoxychalcone and presumably involved in the legume-specific 6'-deoxyflavonoid pathway, while the other acts only on 6'-hydroxychalcone); Glycyrrhiza echinata [Kimura 2001]
- butein -> (S)-eriodictyol; Eubacterium ramulus [Herles 2004]
- butein -> (S)-eriodictyol (less than 1% activity compared to (+)-taxifolin); Eubacterium ramulus, Eubacterium ramulus DSM 16296 [Braune 2016]
- chalcone -> (2S)-flavanone; Medicago sativa [Park 2009]
- Chalcone -> Flavanone; Soja hispida, Medicago sativa [Moustafa 1967, Ruiz-Pernia 2007]
- eriodictyol -> eriodictyol chalcone; Eubacterium ramulus [Gall 2014]
- homoeriodictyol -> homoeriodictyol chalcone; Eubacterium ramulus [Gall 2014]
- isoliquiritigenin -> liquiritigenin; Eubacterium ramulus, Oryza sativa Japonica Group [Herles 2004, Park 2021]
- isoliquiritigenin -> liquiritigenin (low activity compared to naringenin chalcone); Deschampsia antarctica [Park 2018]
- liquiritigenin -> isoliquiritigenin; Citrus sinensis [Fouche 1994]
- naringenin -> naringenin chalcone; Eubacterium ramulus [Gall 2014]
- naringenin chalcone -> (2S)-naringenin (isoform CHI3 exhibits a strong preference to naringenin chalcone compared to isoliquiritigenin); Oryza sativa Japonica Group [Park 2021]
- naringenin chalcone -> (2S)-naringenin (naringenin chalcone (6'-hydroxychalcone) is the only substrate); Perilla frutescens [Yamazaki 2008]
- naringenin chalcone -> naringenin; Eubacterium ramulus, Oncidium hybrid cultivar [Herles 2004, Chiou 2008]
- naringenin chalcone -> naringenin (i.e. 6'-hydroxychalcone); Trigonella foenum-graecum [Qin 2011]
- naringenin chalcone -> naringenin (preferred substrate); Deschampsia antarctica [Park 2018]
- phloretin -> 3-(4-hydroxyphenyl)propanoic acid; Eubacterium ramulus [Gall 2014]

References:
[Liu 1995] Liu, Q.; Bonness, M.S.; Liu, M.; Seradge, E.; Dixon, R.A.; Mabry, T.J. Enzymes of B-ring-deoxy flavonoid biosynthesis in elicited cell cultures of "old man" cactus (Cephalocereus senilis) (1995), Arch. Biochem. Biophys., 321, 397-404.
[Moustafa 1967] Moustafa, E.; Wong, E. Purification and properties of chalcone-flavanone isomerase from soya bean seed (1967), Phytochemistry, 6, 625-632.
[Wiermann 1972] Wiermann, R. Aktivität der Chalkon-Flavanon Isomerase and Akkumulation von phenylpropanoiden Verbindungen in Antheren (1972), Planta, 102, 55-60.
[Hahlbrock 1975] Hahlbrock, K.; Ragg, H. Light-induced changes of enzyme activities in parsley cell suspension cultures (1975), Arch. Biochem. Biophys., 166, 41-46.
[Hinderer 1983] Hinderer, W.; Noe, W.; Seitz, H.U. Differentiation of metabolic pathways in the umbel of Daucus carota (1983), Phytochemistry, 22, 2417-2420.
[Boland 1975] Boland, M.J.; Wong, E. Purification and kinetic properties of chalcone-flavanone isomerase from soya bean (1975), Eur. J. Biochem., 50, 383-389.
[Hrazdina 1978] Hrazdina, G.; Wagner, G.J.; Siegelman, H.W. Subcellular localization of enzymes of anthocyanin biosynthesis in protoplasts (1978), Phytochemistry, 17, 53-56.
[Dixon 1982] Dixon, R.A.; Dey, P.M.; Whitehead, I.M. Purification and properties of chalcone isomerase from cell suspension cultures of Phaseolus vulgaris (1982), Biochim. Biophys. Acta, 715, 25-33.
[Van Weely 1983] Van Weely, S.; Bleumer, A.; Spruyt, R.; Schram, A.W. Chalcone isomerase in flowers of mutants of Petunia hybrida (1983), Planta, 159, 226-230.
[Gerrish 1985] Gerrish, C.; Robbins, M.P.; Dixon, R.A. trans-Cinnamic acid as a modulator of chalcone isomerase in bean cell suspension cultures (1985), Plant Sci., 38, 23-27.
[Mol 1985] Mol, J.N.M.; Robbins, M.P.; Dixon, R.A.; Veltkamp, E. Spontaneous and enzymatic rearrangement of naringenin chalcone to flavanone (1985), Phytochemistry, 24, 2267-2269.
[Mehdy 1987] Mehdy, M.C.; Lamb, C.J. Chalcone isomerase cDNA cloning and mRNA induction by fungal elicitor, wounding and infection (1987), EMBO J., 6, 1527-1533.
[Van Tunen 1987] Van Tunen, A.J.; Mol, J.N.M. A novel purification procedure for chalcone flavanone isomerase from Petunia hybrida and the use of its antibodies to characterize the Po mutation (1987), Arch. Biochem. Biophys., 257, 85-91.
[Ayabe 1988] Ayabe, S.; Udagawa, A.; Furuya, T. NAD(P)H-dependent 6-deoxychalcone synthase activity in Glycyrrhiza echinata cells induced by yeast extract (1988), Arch. Biochem. Biophys., 261, 458-462.
[Bednar 1988] Bednar, R.A.; Hadcock, J.R. Purification and characterization of chalcone isomerase from soybeans (1988), J. Biol. Chem., 263, 9582-9588.
[Fouche 1994] Fouche, S.D.; Dubery, I.A. Chalcone isomerase from Citrus sinensis: purification and characterization (1994), Phytochemistry, 37, 127-132.
[Terai 1996] Terai, Y.; Fujii, I.; Byun, S.H.; Nakajima, O.; Hakamatsuka, T.; Ebizuka, Y.; Sankawa, U. Cloning of chalcone-flavanone isomerase cDNA from Pueraria lobata and its overexpression in Escherichia coli (1996), Protein Expr. Purif., 8, 183-190.
[Cain 1997] Cain, C.C.; Saslowsky, D.E.; Walker, R.A.; Shirley, B.W. Expression of chalcone synthase and chalcone isomerase proteins in Arabidopsis seedlings (1997), Plant Mol. Biol., 35, 377-381.
[Ni 1996] Ni, W.; Fahrendorf, T.; Ballance, G.M.; Lamb, C.J.; Dixon, R.A. Stress responses in alfalfa (Medicago sativa L.) XX. Transcriptional activation of phenylpropanoid pathway genes in elicitor-induced cell suspension cultures (1996), Plant Mol. Biol., 30, 427-438.
[Bednar 1991] Bednar, R.A.; McCaffrey, C.; Shan, K. Introduction of unnatural amino acids into chalcone isomerase (1991), Bioconjug. Chem., 2, 211-216.
[Robbins 1984] Robbins, M.P.; Dixon, R.A. Induction of chalcone isomerase in elicitor-treated bean cells. Comparison of rates of synthesis and appearance of immunodetectable enzyme (1984), Eur. J. Biochem., 145, 195-202.
[Bednar 1990] Bednar, R.A.; Adeniran, A.J. Chemical modification of chalcone isomerase by diethyl pyrocarbonate: histidine residues are not essential for catalysis (1990), Arch. Biochem. Biophys., 282, 393-398.
[Bednar 1989] Bednar, R.A.; Fried, W.B.; Lock, Y.W.; Pramanik, B. Chemical modification of chalcone isomerase by mercurials and tetrathionate (1989), J. Biol. Chem., 264, 14272-14276.
[McKhann 1994] McKhann, H.I.; Hirsch, A.M. Isolation of chalcone synthase and chalcone isomerase cDNAs from alfalfa (Medicago sativa L.): highest transcript levels occur in young roots and root tips (1994), Plant Mol. Biol., 24, 767-777.
[Grotewold 1984] Grotewold, E.; Peterson, T. Isolation and characterization of a maize gene encoding chalcone flavanone isomerase (1984), Mol. Gen. Genet., 242, 1-8.
[Van Tunen 1988] Van Tunen, A.J.; Koes, R.E.; Spelt, C.E.; van der Krol, A.R.; Stuitje, A.R.; Mol, J.N. Cloning of the chalcone isomerase genes from Petunia hybrida coordinate, light-regulated and differential expression of flavonoid genes (1988), EMBO J., 7, 1257-1263.
[Wellmann 1976] Wellmann, E.; Hrazdina, G.; Grisebach, H. Induction of anthocyanin formation and of enzymes related to its biosynthesis by UV light in cell cultures of Haplopappus gracilis (1976), Phytochemistry, 15, 913-915.
[Jez 2002] Jez, J.M.; Noel, J.P. Reaction mechanism of chalcone isomerase. pH dependence, diffusion control, and product binding differences (2002), J. Biol. Chem., 277, 1361-1369.
[Jez 2000] Jez, J.M.; Bowman, M.E.; Dixon, R.A.; Noel, J.P. Structure and mechanism of the evolutionarily unique plant enzyme chalcone isomerase (2000), Nat. Struct. Biol., 7, 786-791.
[Kimura 2001] Kimura, Y.; Aoki, T.; Ayabe, S. Chalcone isomerase isozymes with different substrate specificities towards 6'-hydroxy- and 6'-deoxychalcones in cultured cells of Glycyrrhiza echinata, a leguminous plant producing 5-deoxyflavonoids (2001), Plant Cell Physiol., 42, 1169-1173.
[Hur 2004] Hur, S.; Newby, Z.E.; Bruice, T.C. Transition state stabilization by general acid catalysis, water expulsion, and enzyme reorganization in Medicago savita chalcone isomerase (2004), Proc. Natl. Acad. Sci. USA, 101, 2730-2735.
[Gensheimer 2004] Gensheimer, M.; Mushegian, A. Chalcone isomerase family and fold: no longer unique to plants (2004), Protein Sci., 13, 540-544.
[Herles 2004] Herles, C.; Braune, A.; Blaut, M. First bacterial chalcone isomerase isolated from Eubacterium ramulus (2004), Arch. Microbiol., 181, 428-434.
[Nishihara 2005] Nishihara, M.; Nakatsuka, T.; Yamamura, S. Flavonoid components and flower color change in transgenic tobacco plants by suppression of chalcone isomerase gene (2005), FEBS Lett., 579, 6074-6078.
[Kim 2004] Kim, S.; Jones, R.; Yoo, K.S.; Pike, L.M. Gold color in onions (Allium cepa): a natural mutation of the chalcone isomerase gene resulting in a premature stop codon (2004), Mol. Genet. Genomics, 272, 411-419.
[Li 2006a] Li, F.X.; Jin, Z.P.; Zhao, D.X.; Cheng, L.Q.; Fu, C.X.; Ma, F. Overexpression of the Saussurea medusa chalcone isomerase gene in S. involucrata hairy root cultures enhances their biosynthesis of apigenin (2006), Phytochemistry, 67, 553-560.
[Ralston 2005] Ralston, L.; Subramanian, S.; Matsuno, M.; Yu, O. Partial reconstruction of flavonoid and isoflavonoid biosynthesis in yeast using soybean type I and type II chalcone isomerases (2005), Plant Physiol., 137, 1375-1388.
[Chemler 2007] Chemler, J.A.; Yan, Y.; Leonard, E.; Koffas, M.A. Combinatorial mutasynthesis of flavonoid analogues from acrylic acids in microorganisms (2007), Org. Lett., 9, 1855-1858.
[Xiao 2007] Xiao, Y.H.; Zhang, Z.S.; Yin, M.H.; Luo, M.; Li, X.B.; Hou, L.; Pei, Y. Cotton flavonoid structural genes related to the pigmentation in brown fibers (2007), Biochem. Biophys. Res. Commun., 358, 73-78.
[Katsuyama 2007] Katsuyama, Y.; Funa, N.; Miyahisa, I.; Horinouchi, S. Synthesis of unnatural flavonoids and stilbenes by exploiting the plant biosynthetic pathway in Escherichia coli (2007), Chem. Biol., 14, 613-621.
[Ruiz-Pernia 2007] Ruiz-Pernia, J.J.; Silla, E.; Tunon, I. Enzymatic effects on reactant and transition states. The case of chalcone isomerase (2007), J. Am. Chem. Soc., 129, 9117-9124.
[Ruiz-Pernia 2006] Ruiz-Pernia, J.J.; Silla, E.; Tunon, I. Comparative computational analysis of different active site conformations and substrates in a chalcone isomerase catalyzed reaction (2006), J. Phys. Chem. B, 110, 20686-20692.
[Kim 2007] Kim, H.B.; Bae, J.H.; Lim, J.D.; Yu, C.Y.; An, C.S. Expression of a functional type-I chalcone isomerase gene is localized to the infected cells of root nodules of Elaeagnus umbellata (2007), Mol. Cell, 23, 405-409.
[Li 2006b] Li, F.; Jin, Z.; Qu, W.; Zhao, D.; Ma, F. Cloning of a cDNA encoding the Saussurea medusa chalcone isomerase and its expression in transgenic tobacco (2006), Plant Physiol. Biochem., 44, 455-461.
[Chen 2008] Chen, R.; Liu, H.; Huang, Q.; Sun, G.; Huang, D. Changes of chlorophyll and anthocyanin content and related enzyme activities of flower stalk in Chinese kale under different light intensities (2008), Acta Hortic., 769, 103-111.
[Yamazaki 2008] Yamazaki, M.; Shibata, M.; Nishiyama, Y.; Springob, K.; Kitayama, M.; Shimada, N.; Aoki, T.; Ayabe, S.; Saito, K. Differential gene expression profiles of red and green forms of Perilla frutescens leading to comprehensive identification of anthocyanin biosynthetic genes (2008), FEBS J., 275, 3494-3502.
[Pan 2008] Pan, H.; Wang, Y.; Zhang, Y.; Zhou, T.; Fang, C.; Nan, P.; Wang, X.; Li, X.; Wei, Y.; Chen, J. Phenylalanine ammonia lyase functions as a switch directly controlling the accumulation of calycosin and calycosin-7-O-beta-D-glucoside in Astragalus membranaceus var. mongholicus plants (2008), J. Exp. Bot., 59, 3027-3037.
[Chiou 2008] Chiou, C.; Yeh, K. Differential expression of MYB gene (OgMYB1) determines color patterning in floral tissue of Oncidium Gower Ramsey (2008), Plant Mol. Biol., 66, 379-388.
[Nakatsuka 2008] Nakatsuka, A.; Mizuta, D.; Kii, Y.; Miyajima, I.; Kobayashi, N. Isolation and expression analysis of flavonoid biosynthesis genes in evergreen azalea (2008), Sci. Hortic., 118, 314-320.
[Park 2009] Park, S.R.; Yoon, J.A.; Paik, J.H.; Park, J.W.; Jung, W.S.; Ban, Y.H.; Kim, E.J.; Yoo, Y.J.; Han, A.R.; Yoon, Y.J. Engineering of plant-specific phenylpropanoids biosynthesis in Streptomyces venezuelae (2009), J. Biotechnol., 141, 181-188.
[Zhang 2009] Zhang, H.C.; Liu, J.M.; Lu, H.Y.; Gao, S.L. Enhanced flavonoid production in hairy root cultures of Glycyrrhiza uralensis Fisch by combining the over-expression of chalcone isomerase gene with the elicitation treatment (2009), Plant Cell Rep., 28, 1205-1213.
[Niu 2010] Niu, S.S.; Xu, C.J.; Zhang, W.S.; Zhang, B.; Li, X.; Lin-Wang, K.; Ferguson, I.B.; Allan, A.C.; Chen, K.S. Coordinated regulation of anthocyanin biosynthesis in Chinese bayberry (Myrica rubra) fruit by a R2R3 MYB transcription factor (2010), Planta, 231, 887-899.
[Park 2011] Park, N.I.; Xu, H.; Li, X.; Kim, S.J.; Park, S.U. Enhancement of flavone levels through overexpression of chalcone isomerase in hairy root cultures of Scutellaria baicalensis (2011), Funct. Integr. Genomics, 11, 491-496.
[Morkunas 2011] Morkunas, I.; Narozna, D.; Nowak, W.; Samardakiewicz, S.; Remlein-Starosta, D. Cross-talk interactions of sucrose and Fusarium oxysporum in the phenylpropanoid pathway and the accumulation and localization of flavonoids in embryo axes of yellow lupine (2011), J. Plant Physiol., 168, 424-433.
[Cheng 2011] Cheng, H.; Li, L.; Cheng, S.; Cao, F.; Wang, Y.; Yuan, H. Molecular cloning and function assay of a chalcone isomerase gene (GbCHI) from Ginkgo biloba (2011), Plant Cell Rep., 30, 49-62.
[Qin 2011] Qin, J.C.; Zhu, L.; Gao, M.J.; Wu, X.; Pan, H.Y.; Zhang, Y.S.; Li, X. Cloning and functional characterization of a chalcone isomerase from Trigonella foenum-graecum L (2011), Planta Med., 77, 765-770.
[Wang 2010] Wang, Y.; Li, J.; Xia, R. Expression of chalcone synthase and chalcone isomerase genes and accumulation of corresponding flavonoids during fruit maturation of Guoqing No. 4 satsuma mandarin (Citrus unshiu Marcow) (2010), Sci. Hortic., 125, 110-116.
[Gall 2014] Gall, M.; Thomsen, M.; Peters, C.; Pavlidis, I.V.; Jonczyk, P.; Gruenert, P.P.; Beutel, S.; Scheper, T.; Gross, E.; Backes, M.; Geissler, T.; Ley, J.P.; Hilmer, J.M.; Krammer, G.; Palm, G.J.; Hinrichs, W.; Bornscheuer, U.T. Enzymatic conversion of flavonoids using bacterial chalcone isomerase and enoate reductase (2014), Angew. Chem. Int. Ed. Engl., 53, 1439-1442.
[Wang 2013] Wang, H.; Hu, T.; Huang, J.; Lu, X.; Huang, B.; Zheng, Y. The expression of Millettia pinnata chalcone isomerase in Saccharomyces cerevisiae salt-sensitive mutants enhances salt-tolerance (2013), Int. J. Mol. Sci., 14, 8775-8786.
[Kang 2014] Kang, J.H.; McRoberts, J.; Shi, F.; Moreno, J.E.; Jones, A.D.; Howe, G.A. The flavonoid biosynthetic enzyme chalcone isomerase modulates terpenoid production in glandular trichomes of tomato (2014), Plant Physiol., 164, 1161-1174.
[Li 2014] Li, Q.; Wang, J.; Sun, H.Y.; Shang, X. Flower color patterning in pansy (Viola x wittrockiana Gams.) is caused by the differential expression of three genes from the anthocyanin pathway in acyanic and cyanic flower areas (2014), Plant Physiol. Biochem., 84, 134-141 .
[Thomsen 2015] Thomsen, M.; Tuukkanen, A.; Dickerhoff, J.; Palm, G.J.; Kratzat, H.; Svergun, D.I.; Weisz, K.; Bornscheuer, U.T.; Hinrichs, W. Structure and catalytic mechanism of the evolutionarily unique bacterial chalcone isomerase (2015), Acta Crystallogr. Sect. D, 71, 907-917 .
[Lan 2016] Lan, X.; Quan, H.; Xia, X.; Yin, W.; Zheng, W. Molecular cloning and transgenic characterization of the genes encoding chalcone synthase and chalcone isomerase from the Tibetan herbal plant Mirabilis himalaica (2016), Biotechnol. Appl. Biochem., 63, 419-426 .
[Keykha 2016] Keykha, F.; Bagheri, A.; Moshtaghi, N.; Bahrami, A.R.; Sharifi, A. RNAi-induced silencing in floral tissues of Petunia hybrida by agroinfiltration a rapid assay for chalcone isomerase gene function analysis (2016), Cell. Mol. Biol., 62, 26-31 .
[Chen 2015] Chen, M.; Zhu, W.J.; You, X.; Liu, Y.D.; Kaleri, G.M.; Yang, Q. Isolation and characterization of a chalcone isomerase gene promoter from potato cultivars (2015), Genet. Mol. Res., 14, 18872-18885 .
[Wang 2015] Wang, R.K.; Zhan, S.F.; Zhao, T.J.; Zhou, X.L.; Wang, C.E. Positive selection sites in tertiary structure of Leguminosae chalcone isomerase 1 (2015), Genet. Mol. Res., 14, 1957-1967 .
[Braune 2016] Braune, A.; Engst, W.; Elsinghorst, P.W.; Furtmann, N.; Bajorath, J.; Guetschow, M.; Blaut, M. Chalcone isomerase from Eubacterium ramulus catalyzes the ring contraction of flavanonols (2016), J. Bacteriol., 198, 2965-2974 .
[Jiang 2015] Jiang, W.; Yin, Q.; Wu, R.; Zheng, G.; Liu, J.; Dixon, R.A.; Pang, Y. Role of a chalcone isomerase-like protein in flavonoid biosynthesis in Arabidopsis thaliana (2015), J. Exp. Bot., 66, 7165-7179 .
[Cheng 2018] Cheng, A.X.; Zhang, X.; Han, X.J.; Zhang, Y.Y.; Gao, S.; Liu, C.J.; Lou, H.X. Identification of chalcone isomerase in the basal land plants reveals an ancient evolution of enzymatic cyclization activity for synthesis of flavonoids (2018), New Phytol., 217, 909-924 .
[Zhou 2014] Zhou, L.; Wang, Y.; Ren, L.; Shi, Q.; Zheng, B.; Miao, K.; Guo, X. Overexpression of Ps-CHI1, a homologue of the chalcone isomerase gene from tree peony (Paeonia suffruticosa), reduces the intensity of flower pigmentation in transgenic tobacco (2014), Plant Cell, 116, 285-295 .
[Morita 2014] Morita, Y.; Takagi, K.; Fukuchi-Mizutani, M.; Ishiguro, K.; Tanaka, Y.; Nitasaka, E.; Nakayama, M.; Saito, N.; Kagami, T.; Hoshino, A.; Iida, S. A chalcone isomerase-like protein enhances flavonoid production and flower pigmentation (2014), Plant J., 78, 294-304 .
[Dastmalchi 2015] Dastmalchi, M.; Dhaubhadel, S. Soybean chalcone isomerase evolution of the fold, and the differential expression and localization of the gene family (2015), Planta, 241, 507-523 .
[Park 2018] Park, S.H.; Lee, C.W.; Cho, S.M.; Lee, H.; Park, H.; Lee, J.; Lee, J.H. Crystal structure and enzymatic properties of chalcone isomerase from the Antarctic vascular plant Deschampsia antarctica Desv (2018), PLoS ONE, 13, e0192415 .
[Ban 2018] Ban, Z.; Qin, H.; Mitchell, A.J.; Liu, B.; Zhang, F.; Weng, J.K.; Dixon, R.A.; Wang, G. Noncatalytic chalcone isomerase-fold proteins in Humulus lupulus are auxiliary components in prenylated flavonoid biosynthesis (2018), Proc. Natl. Acad. Sci. USA, 115, E5223-E5232 .
[Park 2021] Park, S.I.; Park, H.L.; Bhoo, S.H.; Lee, S.W.; Cho, M.H. Biochemical and molecular characterization of the rice chalcone isomerase family (2021), Plants (Basel), 10, 2064.